Metabolism of Cofactors and Vitamins:Biotin metabolism in an organism that the file does not name
Subsystem of OptFlux repository model iCY1106, a genome-scale metabolic model of an organism that the file does not name. It holds 9 reactions and 11 genes.

- 6 H+ + 4 NADPH + 3 malonyl-coa → 2 water + 4 nicotinamide adenine dinucleotide phosphate + 2 coenzyme a + 2 carbon dioxide + 6-carboxyhexanoyl-CoA in the cytoplasm. B-ketoacyl-ACP synthase (c10,0), fatty acyl CoA synthase (EC 1.1.1.100), encoded by (MA-120-89) or (MA-153-669) or (MA-182-346) or (MA-203-2).
- H+ + L-alanine + 6-carboxyhexanoyl-CoA → coenzyme a + carbon dioxide + 8-amino-7-oxononanoate in the cytoplasm. 8-Amino-7-oxononanoate synthase (EC 2.3.1.47), encoded by MA-189-135.
- 4 NADPH + 6 H+ + 3 malonyl-coa → 2 coenzyme a + 2 carbon dioxide + 4 nicotinamide adenine dinucleotide phosphate + 2 water + 6-carboxyhexanoyl-CoA in the mitochondrion. B-ketoacyl-ACP synthase (c10,0), fatty acyl CoA synthase (EC 1.1.1.100), encoded by (MA-184-48) or (MA-189-57) or (MA-203-2).
- H+ + L-alanine + 6-carboxyhexanoyl-CoA → coenzyme a + carbon dioxide + 8-amino-7-oxononanoate in the mitochondrion. 8-Amino-7-oxononanoate synthase (EC 2.3.1.47), encoded by MA-189-135.
- 8-amino-7-oxononanoate + s-adenosyl-l-methionine → 7,8-diaminononanoate + s-adenosyl-4-methylthio-2-oxobutanoate in the mitochondrion. Adenosylmethionine-8-amino-7-oxononanoate transaminase (EC 2.6.1.62), encoded by MA-189-278.
- adenosine 5'-triphosphate + carbon dioxide + 7,8-diaminononanoate → 2 H+ + orthophosphate + adenosine 5'-diphosphate + dethiobiotin in the mitochondrion. Dethiobiotin synthetase (EC 6.3.3.3), encoded by MA-189-278.
- H+ + 2 s-adenosyl-l-methionine + dethiobiotin + sulfur → 2 L-methionine + Biotin? + 2 5'-Deoxyadenosine in the mitochondrion. biotin synthase (EC 2.8.1.6), encoded by MA-213-388.
- adenosine 5'-triphosphate + Biotin? → diphosphate + biotinyl-5'-anp in the cytoplasm. biotin--protein ligase (EC 6.3.4.15), encoded by (MA-120-295) or (MA-182-176).
- biotinyl-5'-anp → diphosphate + biotin-carboxyl-carrier protein in the cytoplasm. biotin--protein ligase (EC 6.3.4.15), encoded by (MA-120-295) or (MA-182-176).

Genes: MA-120-89, MA-153-669, MA-182-346, MA-203-2, MA-184-48, MA-189-57, MA-189-135, MA-189-278, MA-213-388, MA-120-295, MA-182-176